Littorine (cpd07746) in ModelSEED biochemistry

formula C17H24NO3, charge 1, mass 289.0; SMILES C[NH+]1[C@@H]2CC[C@H]1C[C@@H](OC(=O)[C@H](O)Cc1ccccc1)C2; InChIKey FNRXUEYLFZLOEZ-FXUDXRNXSA-O

KEGG C10860; MetaCyc CPD-7996

Formed in:
- Tropine + phenyllactatyl-CoA => CoA + 6 H+ + Littorine (rxn24723, EC 2.3.1.185)
- Tropine + (R)-Phenyllactyl-CoA <=> CoA + Littorine (rxn39900)
- Tropine + (R)-3-(phenyl)lactate glucoside <=> D-Glucose + Littorine (rxn60465)
Consumed in:
- Littorine => Tropine + PLCT (rxn12079, EC 2.3.1.-)
- Littorine <=> Daturine (rxn12081)